Pathway: lipoprotein biosynthesis (diacylglyceryl transfer)
Organism: Halorhodospira halophila (strain DSM 244 / SL1) (Ectothiorhodospira halophila (strain DSM 244 / SL1))

Class: Protein modification

Member: Phosphatidylglycerol--prolipoprotein diacylglyceryl transferase, gene lgt (Hhal_2039), UniProt A1WYP1, EC 2.5.1.145
  L-cysteinyl-[prolipoprotein] + a 1,2-diacyl-sn-glycero-3-phospho-(1'-sn-glycerol) = an S-1,2-diacyl-sn-glyceryl-L-cysteinyl-[prolipoprotein] + sn-glycerol 1-phosphate + H(+) [RHEA:56712]
  Location: Cell inner membrane; Multi-pass membrane protein
  Evidence for the pathway: by sequence model
